Pathway: chorismate biosynthesis
Organism: Sclerotinia sclerotiorum (strain ATCC 18683 / 1980 / Ss-1) (White mold) (Whetzelinia sclerotiorum)

Class: Metabolic intermediate biosynthesis

Sub-pathway: chorismate from D-erythrose 4-phosphate and phosphoenolpyruvate
Step 2 of 7: Pentafunctional AROM polypeptide, gene SS1G_13550, UniProt A7F7H0, EC 4.2.3.4, 2.5.1.19, 2.7.1.71, 4.2.1.10, 1.1.1.25
  7-phospho-2-dehydro-3-deoxy-D-arabino-heptonate = 3-dehydroquinate + phosphate [RHEA:21968]
  3-dehydroquinate = 3-dehydroshikimate + H2O [RHEA:21096]
  shikimate + NADP(+) = 3-dehydroshikimate + NADPH + H(+) [RHEA:17737]
  shikimate + ATP = 3-phosphoshikimate + ADP + H(+) [RHEA:13121]
  3-phosphoshikimate + phosphoenolpyruvate = 5-O-(1-carboxyvinyl)-3-phosphoshikimate + phosphate [RHEA:21256]
  Cofactors: Zn(2+)
  Location: Cytoplasm
  Evidence for the pathway: by sequence model
Step 3 of 7: Pentafunctional AROM polypeptide, gene SS1G_13550, UniProt A7F7H0, EC 4.2.3.4, 2.5.1.19, 2.7.1.71, 4.2.1.10, 1.1.1.25
  7-phospho-2-dehydro-3-deoxy-D-arabino-heptonate = 3-dehydroquinate + phosphate [RHEA:21968]
  3-dehydroquinate = 3-dehydroshikimate + H2O [RHEA:21096]
  shikimate + NADP(+) = 3-dehydroshikimate + NADPH + H(+) [RHEA:17737]
  shikimate + ATP = 3-phosphoshikimate + ADP + H(+) [RHEA:13121]
  3-phosphoshikimate + phosphoenolpyruvate = 5-O-(1-carboxyvinyl)-3-phosphoshikimate + phosphate [RHEA:21256]
  Cofactors: Zn(2+)
  Location: Cytoplasm
  Function: The AROM polypeptide catalyzes 5 consecutive enzymatic reactions in prechorismate polyaromatic amino acid biosynthesis.
  Evidence for the pathway: by sequence model
Step 4 of 7: Pentafunctional AROM polypeptide, gene SS1G_13550, UniProt A7F7H0, EC 4.2.3.4, 2.5.1.19, 2.7.1.71, 4.2.1.10, 1.1.1.25
  7-phospho-2-dehydro-3-deoxy-D-arabino-heptonate = 3-dehydroquinate + phosphate [RHEA:21968]
  3-dehydroquinate = 3-dehydroshikimate + H2O [RHEA:21096]
  shikimate + NADP(+) = 3-dehydroshikimate + NADPH + H(+) [RHEA:17737]
  shikimate + ATP = 3-phosphoshikimate + ADP + H(+) [RHEA:13121]
  3-phosphoshikimate + phosphoenolpyruvate = 5-O-(1-carboxyvinyl)-3-phosphoshikimate + phosphate [RHEA:21256]
  Cofactors: Zn(2+)
  Location: Cytoplasm
  Function: The AROM polypeptide catalyzes 5 consecutive enzymatic reactions in prechorismate polyaromatic amino acid biosynthesis.
  Evidence for the pathway: by sequence model
Step 5 of 7: Pentafunctional AROM polypeptide, gene SS1G_13550, UniProt A7F7H0, EC 4.2.3.4, 2.5.1.19, 2.7.1.71, 4.2.1.10, 1.1.1.25
  7-phospho-2-dehydro-3-deoxy-D-arabino-heptonate = 3-dehydroquinate + phosphate [RHEA:21968]
  3-dehydroquinate = 3-dehydroshikimate + H2O [RHEA:21096]
  shikimate + NADP(+) = 3-dehydroshikimate + NADPH + H(+) [RHEA:17737]
  shikimate + ATP = 3-phosphoshikimate + ADP + H(+) [RHEA:13121]
  3-phosphoshikimate + phosphoenolpyruvate = 5-O-(1-carboxyvinyl)-3-phosphoshikimate + phosphate [RHEA:21256]
  Cofactors: Zn(2+)
  Location: Cytoplasm
  Evidence for the pathway: by sequence model
Step 6 of 7: Pentafunctional AROM polypeptide, gene SS1G_13550, UniProt A7F7H0, EC 4.2.3.4, 2.5.1.19, 2.7.1.71, 4.2.1.10, 1.1.1.25
  7-phospho-2-dehydro-3-deoxy-D-arabino-heptonate = 3-dehydroquinate + phosphate [RHEA:21968]
  3-dehydroquinate = 3-dehydroshikimate + H2O [RHEA:21096]
  shikimate + NADP(+) = 3-dehydroshikimate + NADPH + H(+) [RHEA:17737]
  shikimate + ATP = 3-phosphoshikimate + ADP + H(+) [RHEA:13121]
  3-phosphoshikimate + phosphoenolpyruvate = 5-O-(1-carboxyvinyl)-3-phosphoshikimate + phosphate [RHEA:21256]
  Cofactors: Zn(2+)
  Location: Cytoplasm
  Evidence for the pathway: by sequence model
